Organism: Mus musculus

Receptors in cell-cell communication lists:
Ifnar1 (Interferon alpha/beta receptor 1): listed by Baccin 2020, Cain 2020, OmniPath ligrecextra, Yuzwa 2016; stimulation; Cytokine; secreted ligand; curators' verdict: not expressed; PMID 21856167, 8181059, 1834641, 17174979, 7623815, 11698684, 7592797, 21854986, 7932753, 23331499, 9334213
Ifnar2 (Interferon alpha/beta receptor 2): listed by Baccin 2020, Cain 2020, OmniPath ligrecextra; stimulation; Cytokine; secreted ligand; curators' verdict: not expressed; PMID 10984492, 10395669, 10339405, 11278538, 21856167, 11888273, 17001036, 17174979, 21854986, 7623815, 11698684, 8969169, 20496919, 8181059, 21819146, 18027911, 23331499
Ifnar1+Ifnar2: listed by CellChatDB v2; IFN-I signalling; secreted signaling; KEGG: mmu04060

Ligand: Ifna4
Protein name: Interferon alpha-4